Text mining of the figure suggests these Homo sapiens genes: AIMP2

Caption: Schematic diagram of the suppressive effects of P. deltoides leaf extract on the inflammatory response via modulating NF-κB and p38/JNK pathway in LPS-stimulated RAW 264.7 cells.
Paper: Anti-Inflammatory Activity of Populus deltoides Leaf Extract via Modulating NF-κB and p38/JNK Pathways. Ye Eun Jeong, et al. Int J Mol Sci. 2018 Dec;19(12):3746. PMC6320835, F6
Pathway figure: Suppressive effects of P
